UDP-N-acetyl-alpha-D-glucosamine biosynthesis in Thiobacillus denitrificans (strain ATCC 25259 / T1)

Class: Nucleotide-sugar biosynthesis

Sub-pathway: N-acetyl-alpha-D-glucosamine 1-phosphate from alpha-D-glucosamine 6-phosphate (route II)
Step 2 of 2: Bifunctional protein GlmU, gene glmU (Tbd_2794), UniProt Q3SF69, EC 2.7.7.23, 2.3.1.157
  alpha-D-glucosamine 1-phosphate + acetyl-CoA = N-acetyl-alpha-D-glucosamine 1-phosphate + CoA + H(+) [RHEA:13725]
  N-acetyl-alpha-D-glucosamine 1-phosphate + UTP + H(+) = UDP-N-acetyl-alpha-D-glucosamine + diphosphate [RHEA:13509]
  Cofactors: Mg(2+)
  Location: Cytoplasm
  Evidence for the pathway: by sequence model

Sub-pathway: UDP-N-acetyl-alpha-D-glucosamine from N-acetyl-alpha-D-glucosamine 1-phosphate
Step 1 of 1: Bifunctional protein GlmU, gene glmU (Tbd_2794), UniProt Q3SF69, EC 2.7.7.23, 2.3.1.157
  alpha-D-glucosamine 1-phosphate + acetyl-CoA = N-acetyl-alpha-D-glucosamine 1-phosphate + CoA + H(+) [RHEA:13725]
  N-acetyl-alpha-D-glucosamine 1-phosphate + UTP + H(+) = UDP-N-acetyl-alpha-D-glucosamine + diphosphate [RHEA:13509]
  Cofactors: Mg(2+)
  Location: Cytoplasm
  Function: Catalyzes the last two sequential reactions in the de novo biosynthetic pathway for UDP-N-acetylglucosamine (UDP-GlcNAc). The C-terminal domain catalyzes the transfer of acetyl group from acetyl coenzyme A to glucosamine-1-phosphate (GlcN-1-P) to produce N-acetylglucosamine-1-phosphate (GlcNAc-1-P), which is converted into UDP-GlcNAc by the transfer of uridine 5-monophosphate (from uridine 5-triphosphate), a reaction catalyzed by the N-terminal domain.
  Evidence for the pathway: by sequence model
